Diaph2 (MGI:MGI:1858500)
Organism: Mus musculus
Type: Gene Ontology causal activity model

Annotated activities:
- Diaph2 has actin binding [PMID 14992721]
- Diaph2 acts causally upstream of or within actin filament polymerization [PMID 14992721]